biotin biosynthesis from 8-amino-7-oxononanoate II

Organism: Bacillus subtilis 168
Source: BsubCyc 2.6

Identifier: PWY-7380
Synonyms: biotin biosynthesis from 7-keto-8-aminopelargonate II
Pathway class: Biotin Biosynthesis
Linked pathways: 8-amino-7-oxononanoate -> 8-amino-7-oxononanoate biosynthesis II -> 8-amino-7-oxononanoate biosynthesis III

Summary:
General Background

Biotin is a water soluble, heterocyclic cofactor for a small number of enzymes that facilitate the transfer of CO2 during carboxylation, decarboxylation, and transcarboxylation reactions involved in fatty acid and carbohydrate metabolism [PMID 11706201, 15012185]. The biotin-requiring enzymes identified so far (including acetyl-CoA carboxylase complex, methylcrotonyl-CoA carboxylase, propionyl-CoA carboxylase, and pyruvate carboxylase) play essential roles in cell metabolism [PMID 8676868]. Biotin may also have functions in metabolism other than its mere catalytic role as an enzyme cofactor. It has been shown that biotin also carries out non-catalytic functions in the expression of methylcrotonyl-CoA carboxylase in Arabidopsis biotin-auxotroph mutants, by modulating and regulating gene expression [PMID 12644697]. 

Biotin biosynthesis is found in plants, bacteria, and certain fungi. Although animals and most fungi cannot synthesize their own biotin, a daily intake is required for normal growth and development [PMID 11322938]. The biotin biosynthetic pathway has been explored in detail in bacteria. Sequencing analysis and some experimental evidence suggests that the steps in bacterial biotin synthesis are conserved in plants [PMID 11322938].

About This Pathway

Biotin consists of two fused heterocyclic rings and a pentanoate side chain, derived from a pimelate-like structure. The early steps of the pathway are responsible for the synthesis of the precursor pimelate moiety, and are described in the pathways 8-amino-7-oxononanoate biosynthesis I and 8-amino-7-oxononanoate biosynthesis III. The late steps of the pathway, which are responsible for forming the two rings in the structure of biotin, are described here.

The pathway described here is different from that described in biotin biosynthesis from 8-amino-7-oxononanoate I since the Bacillus subtilisenzyme that catayzes the first step cannot use S-adenosyl-L-methionine as an amino-group donor, and uses L-lysine instead [PMID 15880481]. The rest of the pathway is identical: EC 6.3.3.3 catalyzes the first ring closure by a carboxylation reaction that does not require biotin as a prosthetic group, forming dethiobiotin [PMID 4921568]. This intermediate is then converted to the final product by EC 2.8.1.6. This enzyme inserts a sulfur atom between C6 and C9 of dethiobiotin in a S-adenosyl-L-methionine-dependent reaction. It has not been possible to reconstitute a catalytic reaction of this enzyme in vitro, and there is some uncertainty regarding the reaction mechanism, cofactor requirements, and the source of the sulfur atom [PMID 15850974]. However, recent experiments have suggested that a [2Fe-2S] iron-sulfur cluster of the enzyme is the source of the sulfur atom. Consistent with its proposed role as the sulfur donor, degradation of the [2Fe-2S] cluster [PMID 14967042] as well as exchange of sulfur atoms between the [2Fe-2S] and [4Fe-4S] clusters [PMID 16533066] is observed during turnover of the enzyme.

Another difference between the biosynthetic pathways of Gram-negative bacteria (biotin biosynthesis I) and Gram-positive bacteria (biotin biosynthesis II) is upstream of the precursor 8-amino-7-oxononanoate. Gram-positive bacteria generate 8-amino-7-oxononanoate from pimelate as described in 8-amino-7-oxononanoate biosynthesis III, while in Gram-negative bacteria 8-amino-7-oxononanoate is synthesized from malonyl-CoA in a pathway described in 8-amino-7-oxononanoate biosynthesis I [PMID 20693992].

Reactions in order:
1. L-lysine + 8-amino-7-oxononanoate => (S)-2-amino-6-oxohexanoate + 7,8-diaminopelargonate (EC 2.6.1.105; RXN-14930)
   enzyme: lysine-8-amino-7-oxononanoate aminotransferase, encoded by bioK (BSU30230); evidence: curator inference, experimental, PMID 15880481. Note: The deaminated product of L-lysine has not been experimentally determined. In analogy with the reaction product of enzymes utilizing SAM as the amino donor, 2-keto-6-aminocaproate was inferred as the product by the curator.  The apparent Km of the enzyme for L-lysine is 2-25 mM, considerably higher than the Km of the E. coli enzyme for SAM [PMID 15880481].
2. CO2 + 7,8-diaminopelargonate + ATP => 3 H+ + dethiobiotin + phosphate + ADP (EC 6.3.3.3; DETHIOBIOTIN-SYN-RXN)
   enzyme: dethiobiotin synthetase, encoded by bioD (BSU30210)
3. a sulfurated [sulfur carrier] + dethiobiotin + 2 S-adenosyl-L-methionine => an unsulfurated [sulfur carrier] + biotin + 2 5'-deoxyadenosine + 2 L-methionine + H+ (EC 2.8.1.6; 2.8.1.6-RXN)
   enzyme: biotin synthase, encoded by bioB (BSU30200)

Genes (3): bioK, bioD, bioB
